Glucose (part 1 of 14)
Rattus norvegicus, Comparative Toxicogenomics Database, MeSH D005947

Glucose results in increased expression of mRNA:
- Atg3, Atg5, Bad, Bak1, Becn1, Casp8, Map1lc3a, Map1lc3b, Ripk1, Ripk3, Sqstm1 (PMID 38444079)
- Acaca, Acly, Gck, Mdh1, Slc25a10, Slc25a14, Slc25a27, Sod2 (PMID 24349266)
- Mir184, Mir195, Mir210, Mir331, Mir484, Mir503, Mir6216 (PMID 31729781)
- Atp6ap2, Il1b, Ptgs2, Ren (PMID 19861503)
- Bax, Casp3, Casp9, Sod1 (PMID 23192364)
- Hoxa2, Ret, Tbx2, Tnf (PMID 21818840)
- Ace, Nfe2l2, Nqo1 (PMID 29211853)
- Col1a1, Icam1, Vcam1 (PMID 28700904)
- Il6, Nos2, Rela (PMID 23770986)
- Mt1a, Mt2, Slc30a1 (PMID 23056475)
- Acta1, Nppa (PMID 24810525)
- Aqp1, Aqp4 (PMID 11510275)
- Cybb, Nox4 (PMID 31838053)
- Elovl6, Scd (PMID 16790840)
- Fabp4, Gpd1 (PMID 3299706)
- Fgf2, Tgfa (PMID 1518840)
- Fn1, Tgfb1 (PMID 16572112)
- Fos, Jun (PMID 11123204)
- G6pc1, Selenop (PMID 19576170)
- Gpx2, Ucp2 (PMID 28027979)
- Hif1a, Mir217 (PMID 26891083)
- Iapp, INS (PMID 9142872)
- Mafa, Pdx1 (PMID 22558381)
- Ptger1, Ptger4 (PMID 12888618)
- S1pr2, S1pr5 (PMID 22406263)
- Agt (PMID 12130563)
- Apoa1 (PMID 9322794)
- B3gat3 (PMID 11801247)
- Ccn2 (PMID 14586741)
- Cdkn1a (PMID 27652271)
- Cert1 (PMID 29031534)
- Chrm2 (PMID 18715473)
- Cnr1 (PMID 30642005)
- Col4a1 (PMID 18682491)
- Cyba (PMID 22245600)
- Itgb1 (PMID 17441352)
- Lep (PMID 10780946)
- Ccl2 (PMID 20542118)
- Mmp2 (PMID 18665442)
- Nampt (PMID 33606677)
- Ncf1 (PMID 12821678)
- Nos3 (PMID 17090780)
- Nppb (PMID 37757635)
- P2rx7 (PMID 21832250)
- Pklr (PMID 16644726)
- Scd (PMID 22413010)
- Serpine1 (PMID 12409145)
- Sim2 (PMID 23333261)
- Slc2a2 (PMID 12787936)
- Slc2a4 (PMID 15111496)
- Sphk1 (PMID 21998146)
- Spp1 (PMID 20453393)
- Stim1 (PMID 27234048)
- Vegfa (PMID 18569938)
- Wdr35 (PMID 20224876)
- Xbp1 (PMID 34801538)

Glucose results in increased expression of protein:
- Atf4, Canx, Casp12, Ddit3, Ero1a, Hspa5, P4hb, Rtn3, Sec62, Traf2 (PMID 34801538)
- Aco1, Cdkn2a, Fth1, Ftl1, Ireb2, Slc40a1, Tfrc, Tp53 (PMID 38483099)
- Casp1, Fasn, Il1b, Nlrp3, Nr1h3, Pycard, Srebf1, Srebf2 (PMID 23647015)
- Cdkn1a, Cdkn1b, Glb1, Mtor (PMID 22561310)
- Gna11, Gnaq, Plcb1, Plcb2 (PMID 20691780)
- Il6, Nfkbia, Rela, Tnf (PMID 23770986)
- Ager, Fgf2, Vegfa (PMID 19759273)
- Dnm1l, Fis1, Mfn2 (PMID 27684054)
- Ptger4, Ptgs1, Ptgs2 (PMID 12888618)
- Acta2, Fn1 (PMID 20060012)
- Adipoq, Bdkrb1 (PMID 29165388)
- Atp6ap2, Ren (PMID 19861503)
- Casp9, Cycs (PMID 37619648)
- Ccnd1, Ccne1 (PMID 24971582)
- Cyba, Ncf1 (PMID 22245600)
- Cybb, Ncf2 (PMID 26054749)
- Edn1, Hif1a (PMID 26891083)
- Gja1, Sqstm1 (PMID 28713934)
- Kif1a, Syt1 (PMID 23776493)
- Mmp2, Pcna (PMID 18665442)
- Myd88, Tlr4 (PMID 30031708)
- Nox4, Smad4 (PMID 31838053)
- Npy, Sstr3 (PMID 31778773)
- Slc25a1, Slc25a10 (PMID 24349266)
- Slc2a5, Slc5a1 (PMID 8048533)
- Agt (PMID 12130563)
- Apoa1 (PMID 9322794)
- Bax (PMID 23192364)
- Bcl2l11 (PMID 25471227)
- Casp3 (PMID 36462176)
- Cat (PMID 28027979)
- Ccn2 (PMID 22031849)
- Cnr1 (PMID 30642005)
- Icam1 (PMID 23376009)
- Ins1 (PMID 16366736)
- Itgb1 (PMID 17441352)
- Lamp1 (PMID 22253932)
- Lep (PMID 18627777)
- Lepr (PMID 24399619)
- Ccl2 (PMID 20542118)
- Mlxipl (PMID 16644726)
- Nfe2l2 (PMID 29211853)
- Nos2 (PMID 19587355)
- Nos3 (PMID 17090780)
- Nppa (PMID 30144576)
- Prkcd (PMID 12821678)
- Sim2 (PMID 23333261)
- Stim1 (PMID 27234048)
- Tgfb1 (PMID 23159718)
- Txnip (PMID 17178593)

Glucose results in decreased expression of mRNA:
- Apc, Bcl2, Cat, Ctnnb1, Gpx1, Nfe2l2, Parp1, Pax3, Pax6, Sod1, Sod2, Sod3, Wnt3a (PMID 21818840)
- Ddit3, Ffar1, Hspa5, Prkaa2, Sirt4, Slc25a12, Xbp1 (PMID 24349266)
- Alpl, Bglap, Bmp2, Glo1, Runx2, Spp1 (PMID 32643284)
- Mir32, Mir3588, Mir466b-1, Mir466d, Sgk1 (PMID 31729781)
- Ngf, Ppargc1a, Sirt3, Tfam, Tfb2m (PMID 37944786)
- S1pr1, S1pr3, S1pr4 (PMID 22406263)
- Ace2, Mas1 (PMID 29211853)
- Cyp11b2, Hsd11b2 (PMID 15017115)
- Glul, Slc1a3 (PMID 26677078)
- Npy, Pomc (PMID 18627777)
- Pparg, Vegfa (PMID 19609456)
- Slc2a1, Slc2a4 (PMID 1727734)
- Wnt4, Wnt5a (PMID 18004065)
- Adipor1 (PMID 24413998)
- Apoa1 (PMID 9668074)
- Cfd (PMID 3299706)
- Cnr1 (PMID 19501110)
- Dbn1 (PMID 23333261)
- G6pc1 (PMID 14988444)
- Gck (PMID 31974165)
- Gsr (PMID 23192364)
- Hmox1 (PMID 23770986)
- Hnrnpk (PMID 16837467)
- Ins1 (PMID 20723550)
- Ins2 (PMID 12914525)
- Mmp2 (PMID 31838053)
- Prkg1 (PMID 17320767)
- Sirt1 (PMID 26891083)
- Slc30a8 (PMID 23056475)

Glucose results in decreased expression of protein:
- Atg7, Becn1, Bnip3l, Phb2, Pink1, Prkn, Tfam (PMID 35243728)
- Aldh2, Atg5, Map1lc3b (PMID 29128638)
- Hspa12a, Hspa9, Sod2 (PMID 22413817)
- Kif5b, Snap25, Syp (PMID 23776493)
- Adipoq, Adipor2 (PMID 21912612)
- Atg3, Bnip3 (PMID 39127087)
- Bglap, Runx2 (PMID 32643284)
- Fn1, Txn1 (PMID 17178593)
- Gnai2, Gnai3 (PMID 18441196)
- Hmox1, Nfe2l2 (PMID 23770986)
- Kcnh2, Sgk1 (PMID 31729781)
- Lonp1, Ppargc1a (PMID 31639451)
- Mfn1, Opa1 (PMID 27684054)
- Mmp2, Mmp9 (PMID 31838053)
- Pdx1, Prkaa2 (PMID 24349266)
- Sirt3, Sod1 (PMID 37944786)
- Adipor1 (PMID 24413998)
- Bcl2 (PMID 23192364)
- Ctnnb1 (PMID 18004065)
- Dbn1 (PMID 23333261)
- Hnrnpk (PMID 16837467)
- Mfn2 (PMID 30144576)
- Nfkbia (PMID 23376009)
- Npy (PMID 16210367)
- Parp1 (PMID 37619648)
- Ppara (PMID 23647015)
- Ppard (PMID 31063766)
- Pparg (PMID 19609456)
- Retreg1 (PMID 34801538)
- Sirt1 (PMID 22561310)
- Slc1a3 (PMID 26677078)

Glucose results in increased phosphorylation of protein:
- Eif2ak3, Eif2s1, Ern1 (PMID 34801538)
- Jun, Mapk1, Mapk3 (PMID 16572112)
- Mapk8, Mapk9, Rela (PMID 19861503)
- Jak2, Stat1 (PMID 20060012)
- Ncf1, Nfkbia (PMID 24971582)
- Akt1 (PMID 23159718)
- Gys1 (PMID 29981789)
- Mtor (PMID 28713934)
- Smad2 (PMID 31838053)

Glucose affects the expression of mRNA:
- Bcl2, Cpt2, Glud1, Mafa, Pc, Pdhb, Pdk1, Pdk2, Pdx1, Ppara, Ppard, Ppargc1a (PMID 24349266)
- Hmox1, Ins1, Mt1a, Myc (PMID 22643931)

Glucose results in increased activity of protein:
- Casp1 (PMID 21832250)
- Casp3 (PMID 20224876)
- G6pc1 (PMID 16920846)
- Hras (PMID 16572112)
- Mras (PMID 18569938)
- Parp1 (PMID 18004065)
- Pklr (PMID 16644726)
- Rac1 (PMID 26054749)
- Rela (PMID 19587355)
- Rhoa (PMID 22031849)
- Slc12a1 (PMID 12433675)

Glucose results in increased secretion of protein:
- Ccl2, Il6 (PMID 22036992)
- Gast (PMID 19208342)
- Gcg (PMID 15919803)
- Il1b (PMID 19861503)
- INS (PMID 25418486)
- Ins1 (PMID 10221768)
- Lep (PMID 10780946)
- Selenop (PMID 19576170)
- Spp1 (PMID 20453393)
- Tnf (PMID 26341651)

Glucose results in decreased phosphorylation of protein:
- Mtor, Rps6kb1 (PMID 33764184)
- Akt1 (PMID 23453443)
- Gsk3b (PMID 26054749)
- Nedd4l (PMID 31729781)
- Stat3 (PMID 24810525)

Glucose affects the expression of protein:
- Sirt1, Sirt4, Slc25a22 (PMID 24349266)
- Bax, Bcl2 (PMID 22524206)
- Pyy (PMID 18627777)

Glucose results in increased expression of protein modified form:
- Casp3, Nfkbia (PMID 23770986)
- Mapk1, Mapk3 (PMID 20860660)
- Mtor (PMID 22561310)
- Rela (PMID 36462176)

Glucose affects the localization of protein:
- Cycs, Endog (PMID 23192364)
- Jun, Rela (PMID 20542118)
- Aifm1 (PMID 19146853)

Glucose results in increased activity of:
- Casp3, Casp8, Casp9 (PMID 18791325)

Glucose deficiency results in decreased expression of mRNA:
- Cbs, Cth, Mpst (PMID 35577173)

Glucose deficiency results in increased expression of protein:
- Ddit3, Hspa5, Xbp1 (PMID 21337367)

Glucose affects the phosphorylation of protein:
- Mapk1, Mapk3 (PMID 19020779)
- Ulk1 (PMID 29128638)

Glucose results in increased activity of mRNA:
- Casp1, Txnip (PMID 21832250)

Glucose results in increased cleavage of protein:
- Casp3 (PMID 18004065)
- Parp1 (PMID 22524206)

Glucose results in decreased activity of protein:
- Cat (PMID 23192364)
- Ngf (PMID 19501110)

Glucose results in decreased secretion of protein:
- Gcg (PMID 12914525)
- Ins1 (PMID 29183753)

Glucose results in increased expression of:
- Hmox1 (PMID 16464909)
- Spp1 (PMID 12505755)

Glucose affects the expression of:
- Slc30a3, Slc30a5 (PMID 19492079)

Glucose results in decreased expression of protein modified form:
- Akt1 (PMID 18004065)

Glucose deficiency results in decreased expression of protein:
- Cth (PMID 35577173)

Glucose results in increased localization of protein:
- Cybb (PMID 22253932)

Glucose binds to protein:
- Hbb-b1 (PMID 25679220)

Glucose affects the secretion of protein:
- Ins1 (PMID 22643931)

Glucose results in increased expression of mRNA alternative form:
- Ins2 (PMID 22558381)

Glucose results in decreased lipidation of protein:
- Map1lc3b (PMID 35243728)

Glucose deficiency results in increased expression of mRNA:
- Npy (PMID 11177238)

Glucose results in decreased expression of:
- Slc30a8 (PMID 19492079)

Interactions in context:
- [Benzbromarone results in decreased activity of ABCC2 protein] inhibits the reaction [Glucose results in increased secretion of S-(2,4-dinitrophenyl)glutathione] (PMID 19782883)
- [Furosemide results in increased activity of ABCC2 protein] promotes the reaction [Glucose results in increased secretion of S-(2,4-dinitrophenyl)glutathione] (PMID 19782883)
- [sulfanitran results in increased activity of ABCC2 protein] promotes the reaction [Glucose results in increased secretion of S-(2,4-dinitrophenyl)glutathione] (PMID 19782883)
- NFE2L2 protein affects the reaction [Glucose results in increased expression of ACE mRNA] (PMID 29211853)
- oltipraz inhibits the reaction [trigonelline inhibits the reaction [Glucose results in increased expression of ACE mRNA]] (PMID 29211853)
- trigonelline inhibits the reaction [Glucose results in increased expression of ACE mRNA] (PMID 29211853)
- NFE2L2 protein affects the reaction [Glucose results in decreased expression of ACE2 mRNA] (PMID 29211853)
- oltipraz inhibits the reaction [trigonelline inhibits the reaction [Glucose results in decreased expression of ACE2 mRNA]] (PMID 29211853)
- trigonelline inhibits the reaction [Glucose results in decreased expression of ACE2 mRNA] (PMID 29211853)
- [Oxygen deficiency co-treated with Glucose deficiency] affects the activity of ACO1 protein (PMID 16135072)
- Oxygen inhibits the reaction [[Oxygen deficiency co-treated with Glucose deficiency] affects the activity of ACO1 protein] (PMID 16135072)
- [Glucose co-treated with Oxygen] affects the activity of ACO2 protein (PMID 11520895)
- Glucose results in decreased expression of and results in decreased activity of ACO2 protein (PMID 31639451)
- LONP1 protein affects the reaction [SRT1720 inhibits the reaction [Glucose results in decreased expression of and results in decreased activity of ACO2 protein]] (PMID 31639451)
- manganese(III)-tetrakis(4-benzoic acid)porphyrin inhibits the reaction [[Glucose co-treated with Oxygen] affects the activity of ACO2 protein] (PMID 11520895)
- manganese tetrakis-(N-ethyl-2 pyridyl) porphyrin inhibits the reaction [[Glucose co-treated with Oxygen] affects the activity of ACO2 protein] (PMID 11520895)
- SRT1720 inhibits the reaction [Glucose results in decreased expression of and results in decreased activity of ACO2 protein] (PMID 31639451)
- [Oxygen deficiency co-treated with Glucose deficiency] results in increased expression of ACSL4 protein (PMID 36806343)
- qishen yiqi inhibits the reaction [[Oxygen deficiency co-treated with Glucose deficiency] results in increased expression of ACSL4 protein] (PMID 36806343)
- HMOX1 protein affects the reaction [Propofol inhibits the reaction [Glucose results in increased expression of ACTA1 mRNA]] (PMID 24810525)
- Propofol inhibits the reaction [Glucose results in increased expression of ACTA1 mRNA] (PMID 24810525)
- STAT3 protein affects the reaction [Propofol inhibits the reaction [Glucose results in increased expression of ACTA1 mRNA]] (PMID 24810525)
- cinnamaldehyde inhibits the reaction [Glucose results in increased expression of ACTA2 protein] (PMID 20060012)
- ACTG1 protein results in decreased susceptibility to [Oxygen deficiency co-treated with Glucose deficiency] (PMID 21124846)
- ADIPOQ protein inhibits the reaction [Glucose results in decreased expression of ADIPOR2 protein] (PMID 21912612)
- argan oil promotes the reaction [Glucose results in increased expression of ADIPOQ protein] (PMID 29165388)
- Corn Oil promotes the reaction [Glucose results in increased expression of ADIPOQ protein] (PMID 29165388)
- FOXO1 protein inhibits the reaction [Glucose results in decreased expression of ADIPOR1 mRNA] (PMID 24413998)
- FOXO1 protein inhibits the reaction [Glucose results in decreased expression of ADIPOR1 protein] (PMID 24413998)
- FOXO1 protein promotes the reaction [Resveratrol inhibits the reaction [Glucose results in decreased expression of ADIPOR1 mRNA]] (PMID 24413998)
- FOXO1 protein promotes the reaction [Resveratrol inhibits the reaction [Glucose results in decreased expression of ADIPOR1 protein]] (PMID 24413998)
- Resveratrol inhibits the reaction [Glucose results in decreased expression of ADIPOR1 mRNA] (PMID 24413998)
- Resveratrol inhibits the reaction [Glucose results in decreased expression of ADIPOR1 protein] (PMID 24413998)
- 1,2-bis(2-aminophenoxy)ethane N,N,N',N'-tetraacetic acid acetoxymethyl ester inhibits the reaction [[cirazoline results in increased activity of ADRA1A protein] which results in increased transport of Glucose] (PMID 15550506)
- 1-(6-((3-methoxyestra-1,3,5(10)-trien-17-yl)amino)hexyl)-1H-pyrrole-2,5-dione inhibits the reaction [[cirazoline results in increased activity of ADRA1A protein] which results in increased transport of Glucose] (PMID 15550506)
- 2-(1-(3-dimethylaminopropyl)-5-methoxyindol-3-yl)-3-(1H-indol-3-yl)maleimide inhibits the reaction [[cirazoline results in increased activity of ADRA1A protein] which results in increased transport of Glucose] (PMID 15550506)
- 2-(4-morpholinyl)-8-phenyl-4H-1-benzopyran-4-one inhibits the reaction [[cirazoline results in increased activity of ADRA1A protein] which results in increased transport of Glucose] (PMID 15550506)
- 4-(4-fluorophenyl)-2-(4-hydroxyphenyl)-5-(4-pyridyl)imidazole inhibits the reaction [[cirazoline results in increased activity of ADRA1A protein] which results in increased transport of Glucose] (PMID 15550506)
- [cirazoline results in increased activity of ADRA1A protein] which results in increased transport of Glucose (PMID 15550506)
- [Phenylephrine results in increased activity of ADRA1A protein] which results in increased transport of Glucose (PMID 15550506)
- Prazosin inhibits the reaction [[cirazoline results in increased activity of ADRA1A protein] which results in increased transport of Glucose] (PMID 15550506)
- AGER protein results in increased susceptibility to [Azoxymethane co-treated with Glucose co-treated with Linoleic Acid] (PMID 22467055)
- Glucose promotes the reaction [Azoxymethane results in increased expression of AGER protein] (PMID 22467055)
- Glucose promotes the reaction [Linoleic Acid promotes the reaction [Azoxymethane results in increased expression of AGER protein]] (PMID 22467055)
- Linoleic Acid promotes the reaction [Glucose promotes the reaction [Azoxymethane results in increased expression of AGER protein]] (PMID 22467055)
- Losartan inhibits the reaction [Glucose promotes the reaction [Linoleic Acid promotes the reaction [Azoxymethane results in increased expression of AGER protein]]] (PMID 22467055)
- Losartan inhibits the reaction [Linoleic Acid promotes the reaction [Glucose promotes the reaction [Azoxymethane results in increased expression of AGER protein]]] (PMID 22467055)
- Metformin inhibits the reaction [Glucose promotes the reaction [Linoleic Acid promotes the reaction [Azoxymethane results in increased expression of AGER protein]]] (PMID 22467055)
- Metformin inhibits the reaction [Linoleic Acid promotes the reaction [Glucose promotes the reaction [Azoxymethane results in increased expression of AGER protein]]] (PMID 22467055)
- 1,2-Dihydroxybenzene-3,5-Disulfonic Acid Disodium Salt inhibits the reaction [Glucose results in increased expression of AGT mRNA] (PMID 12130563)
- 1,2-Dihydroxybenzene-3,5-Disulfonic Acid Disodium Salt inhibits the reaction [Glucose results in increased expression of AGT protein] (PMID 12130563)
- AGT protein affects the metabolism of Glucose (PMID 11115780)
- alpha-cyano-4-hydroxycinnamate inhibits the reaction [Glucose results in increased expression of AGT mRNA] (PMID 12130563)
- alpha-cyano-4-hydroxycinnamate inhibits the reaction [Glucose results in increased expression of AGT protein] (PMID 12130563)
- Carbonyl Cyanide m-Chlorophenyl Hydrazone inhibits the reaction [Glucose results in increased expression of AGT mRNA] (PMID 12130563)
- Carbonyl Cyanide m-Chlorophenyl Hydrazone inhibits the reaction [Glucose results in increased expression of AGT protein] (PMID 12130563)
- CAT protein inhibits the reaction [Glucose results in increased expression of AGT mRNA] (PMID 12130563)
- CAT protein inhibits the reaction [Glucose results in increased expression of AGT protein] (PMID 12130563)
- Hydrogen Peroxide promotes the reaction [Glucose results in increased expression of AGT mRNA] (PMID 12130563)
- Hydrogen Peroxide promotes the reaction [Glucose results in increased expression of AGT protein] (PMID 12130563)
- manganese(III)-tetrakis(4-benzoic acid)porphyrin inhibits the reaction [Glucose results in increased expression of AGT mRNA] (PMID 12130563)
- manganese(III)-tetrakis(4-benzoic acid)porphyrin inhibits the reaction [Glucose results in increased expression of AGT protein] (PMID 12130563)
- NFE2L2 protein affects the reaction [Glucose results in increased expression of AGT mRNA] (PMID 29211853)
- oltipraz inhibits the reaction [trigonelline inhibits the reaction [Glucose results in increased expression of AGT mRNA]] (PMID 29211853)
- Rotenone inhibits the reaction [Glucose results in increased expression of AGT mRNA] (PMID 12130563)
- Rotenone inhibits the reaction [Glucose results in increased expression of AGT protein] (PMID 12130563)
- SB 203580 inhibits the reaction [Glucose results in increased expression of AGT mRNA] (PMID 12130563)
- SB 203580 inhibits the reaction [Glucose results in increased expression of AGT protein] (PMID 12130563)
- Taurine inhibits the reaction [Glucose results in increased expression of AGT mRNA] (PMID 12130563)
- Taurine inhibits the reaction [Glucose results in increased expression of AGT protein] (PMID 12130563)
- Thenoyltrifluoroacetone inhibits the reaction [Glucose results in increased expression of AGT mRNA] (PMID 12130563)
- Thenoyltrifluoroacetone inhibits the reaction [Glucose results in increased expression of AGT protein] (PMID 12130563)
- trigonelline inhibits the reaction [Glucose results in increased expression of AGT mRNA] (PMID 29211853)
- Valsartan promotes the reaction [Glucose results in increased expression of AGT protein] (PMID 19861503)
- [Oxygen co-treated with Glucose] results in decreased expression of AIFM1 protein (PMID 33225685)
- protosappanin A inhibits the reaction [[Oxygen co-treated with Glucose] results in decreased expression of AIFM1 protein] (PMID 33225685)
- Quercetin affects the reaction [Glucose affects the localization of AIFM1 protein] (PMID 22524206)
- sesamin affects the reaction [Glucose affects the localization of AIFM1 protein] (PMID 22524206)
- 2-(4-morpholinyl)-8-phenyl-4H-1-benzopyran-4-one inhibits the reaction [deuterohemin-alanyl-histidyl-threonyl-valyl-glutamyl-lysine inhibits the reaction [Glucose results in decreased phosphorylation of AKT1 protein]] (PMID 24946264)
- 2-(4-morpholinyl)-8-phenyl-4H-1-benzopyran-4-one inhibits the reaction [diallyl trisulfide inhibits the reaction [Glucose results in decreased phosphorylation of AKT1 protein]] (PMID 23453443)
- 2-(4-morpholinyl)-8-phenyl-4H-1-benzopyran-4-one inhibits the reaction [Glucose results in increased phosphorylation of AKT1 protein] (PMID 23159718)
- 2-(4-morpholinyl)-8-phenyl-4H-1-benzopyran-4-one inhibits the reaction [Quercetin inhibits the reaction [[Dithionite co-treated with Glucose deficiency] results in decreased phosphorylation of AKT1 protein]] (PMID 21803128)
- 2-(4-morpholinyl)-8-phenyl-4H-1-benzopyran-4-one inhibits the reaction [Resveratrol inhibits the reaction [Glucose results in decreased phosphorylation of AKT1 protein]] (PMID 25471227)
- 2-(4-morpholinyl)-8-phenyl-4H-1-benzopyran-4-one promotes the reaction [[Dithionite co-treated with Glucose deficiency] results in decreased phosphorylation of AKT1 protein] (PMID 21803128)
- [3,4-Dihydroxyphenylacetic Acid co-treated with Glucose] results in increased phosphorylation of AKT1 protein (PMID 29981789)
- 4-(5-benzo(1,3)dioxol-5-yl-4-pyridin-2-yl-1H-imidazol-2-yl)benzamide inhibits the reaction [Glucose results in increased phosphorylation of AKT1 protein] (PMID 23159718)
- Acetylcysteine inhibits the reaction [Glucose results in decreased phosphorylation of AKT1 protein] (PMID 25471227)
- Acetylcysteine inhibits the reaction [Glucose results in increased phosphorylation of AKT1 protein] (PMID 23159718)
- [Catechin co-treated with Glucose] results in increased phosphorylation of AKT1 protein (PMID 29981789)
- deuterohemin-alanyl-histidyl-threonyl-valyl-glutamyl-lysine inhibits the reaction [Glucose results in decreased phosphorylation of AKT1 protein] (PMID 24946264)
- diallyl trisulfide inhibits the reaction [Glucose results in decreased phosphorylation of AKT1 protein] (PMID 23453443)
- [Dithionite co-treated with Glucose deficiency] results in decreased phosphorylation of AKT1 protein (PMID 21803128)
- Quercetin inhibits the reaction [[Dithionite co-treated with Glucose deficiency] results in decreased phosphorylation of AKT1 protein] (PMID 21803128)
- Resveratrol inhibits the reaction [Glucose results in decreased phosphorylation of AKT1 protein] (PMID 25471227)
- Resveratrol inhibits the reaction [Glucose results in increased phosphorylation of AKT1 protein] (PMID 24971582)
- Simvastatin inhibits the reaction [Glucose results in decreased expression of AKT1 protein modified form] (PMID 18004065)
- ALB protein modified form inhibits the reaction [Glucose results in increased phosphorylation of RELA protein] (PMID 27415824)
- ALB protein modified form inhibits the reaction [Glucose results in increased secretion of INS1 protein] (PMID 27415824)
- MK615 extract inhibits the reaction [ALB protein modified form inhibits the reaction [Glucose results in increased phosphorylation of RELA protein]] (PMID 27415824)
- MK615 extract inhibits the reaction [ALB protein modified form inhibits the reaction [Glucose results in increased secretion of INS1 protein]] (PMID 27415824)
- N-(1,3-benzodioxol-5-ylmethyl)-2,6-dichlorobenzamide inhibits the reaction [Glucose results in decreased expression of ALDH2 protein] (PMID 29128638)
- caffeic acid inhibits the reaction [[Oxygen deficiency co-treated with Glucose deficiency] affects the localization of ALOX5 protein] (PMID 18951527)
- Edaravone inhibits the reaction [[Oxygen deficiency co-treated with Glucose deficiency] affects the localization of ALOX5 protein] (PMID 18951527)
- [Oxygen deficiency co-treated with Glucose deficiency] affects the localization of ALOX5 protein (PMID 18951527)
- SB 203580 inhibits the reaction [[Oxygen deficiency co-treated with Glucose deficiency] affects the localization of ALOX5 protein] (PMID 18951527)
- morroniside inhibits the reaction [Glucose results in decreased expression of ALPL mRNA] (PMID 32643284)
- benazepril inhibits the reaction [Glucose results in increased expression of AQP1 mRNA] (PMID 11510275)
- Valsartan inhibits the reaction [Glucose results in increased expression of AQP1 mRNA] (PMID 11510275)
- benazepril inhibits the reaction [Glucose results in increased expression of AQP4 mRNA] (PMID 11510275)
- Valsartan inhibits the reaction [Glucose results in increased expression of AQP4 mRNA] (PMID 11510275)
- [Oxygen deficiency co-treated with Glucose deficiency] results in increased expression of AR mRNA (PMID 37606869)
- tetrahydropalmatine inhibits the reaction [[Oxygen deficiency co-treated with Glucose deficiency] results in increased expression of AR mRNA] (PMID 37606869)
- ARL4D protein results in decreased susceptibility to [Oxygen deficiency co-treated with Glucose deficiency] (PMID 21124846)
- [Oxygen deficiency co-treated with Glucose deficiency] results in increased expression of ARL4D mRNA (PMID 21124846)
- ATAD1 protein results in decreased susceptibility to [Oxygen deficiency co-treated with Glucose deficiency] (PMID 21124846)
- Chlorogenic Acid inhibits the reaction [Glucose results in increased expression of ATF4 protein] (PMID 34801538)
- Chlorogenic Acid inhibits the reaction [Glucose results in increased expression of ATF6 protein] (PMID 34801538)
- Glucose results in increased expression of and affects the localization of ATF6 protein (PMID 34801538)
- Metformin inhibits the reaction [Glucose results in increased expression of and affects the localization of ATF6 protein] (PMID 34801538)
- Berberine inhibits the reaction [Glucose results in decreased expression of ATG3 protein] (PMID 39127087)
- 3-methyladenine inhibits the reaction [N-(1,3-benzodioxol-5-ylmethyl)-2,6-dichlorobenzamide inhibits the reaction [Glucose results in decreased expression of ATG5 protein]] (PMID 29128638)
- Berberine inhibits the reaction [Glucose results in decreased expression of ATG5 protein] (PMID 39127087)
- [Glucose co-treated with Lycopene] results in increased expression of ATG5 mRNA (PMID 38444079)
- N-(1,3-benzodioxol-5-ylmethyl)-2,6-dichlorobenzamide inhibits the reaction [Glucose results in decreased expression of ATG5 protein] (PMID 29128638)
- Sirolimus promotes the reaction [N-(1,3-benzodioxol-5-ylmethyl)-2,6-dichlorobenzamide inhibits the reaction [Glucose results in decreased expression of ATG5 protein]] (PMID 29128638)
- SRT1720 inhibits the reaction [Glucose results in decreased expression of ATG5 protein] (PMID 39127087)
- ULK1 protein affects the reaction [Glucose results in decreased expression of ATG5 protein] (PMID 29128638)
- ULK1 protein affects the reaction [N-(1,3-benzodioxol-5-ylmethyl)-2,6-dichlorobenzamide inhibits the reaction [Glucose results in decreased expression of ATG5 protein]] (PMID 29128638)
- Berberine inhibits the reaction [Glucose results in decreased expression of ATG7 protein] (PMID 39127087)
- Inositol inhibits the reaction [Glucose results in decreased expression of ATG7 protein] (PMID 35243728)
- SRT1720 inhibits the reaction [Glucose results in decreased expression of ATG7 protein] (PMID 39127087)
- ATL1 protein results in decreased susceptibility to [Oxygen deficiency co-treated with Glucose deficiency] (PMID 21124846)
- Antigen-Antibody Complex inhibits the reaction [[Oxygen deficiency co-treated with Glucose deficiency] results in decreased expression of and affects the localization of ATP1A1 protein] (PMID 29702141)
- [Oxygen deficiency co-treated with Glucose deficiency] results in decreased expression of and affects the localization of ATP1A1 protein (PMID 29702141)
- [Glucose deficiency co-treated with Galactose co-treated with Pyruvic Acid] results in increased expression of ATP5F1A protein (PMID 25997894)
- 15-Hydroxy-11 alpha,9 alpha-(epoxymethano)prosta-5,13-dienoic Acid inhibits the reaction [notoginsenoside R1 inhibits the reaction [[Oxygen co-treated with [Oxygen deficiency co-treated with Glucose deficiency]] results in decreased expression of ATP5F1D protein]] (PMID 25305180)
- notoginsenoside R1 inhibits the reaction [[Oxygen co-treated with [Oxygen deficiency co-treated with Glucose deficiency]] results in decreased expression of ATP5F1D protein] (PMID 25305180)
- [Oxygen co-treated with [Oxygen deficiency co-treated with Glucose deficiency]] results in decreased expression of ATP5F1D protein (PMID 25305180)
- Y 27632 inhibits the reaction [[Oxygen co-treated with [Oxygen deficiency co-treated with Glucose deficiency]] results in decreased expression of ATP5F1D protein] (PMID 25305180)
- ATP6 protein affects the susceptibility to Glucose (PMID 18273840)
- N-(2-cyclohexyloxy-4-nitrophenyl)methanesulfonamide inhibits the reaction [Glucose results in increased expression of ATP6AP2 mRNA] (PMID 19861503)
- N-(2-cyclohexyloxy-4-nitrophenyl)methanesulfonamide inhibits the reaction [Glucose results in increased expression of ATP6AP2 protein] (PMID 19861503)
- IL1B protein inhibits the reaction [Glucose results in increased expression of B3GAT3 mRNA] (PMID 11801247)
- [XDH protein co-treated with Hypoxanthine] inhibits the reaction [Glucose results in increased expression of B3GAT3 mRNA] (PMID 11801247)
- [Oxygen deficiency co-treated with Glucose deficiency] results in increased expression of BAD protein (PMID 17293559)
- [[Oxygen deficiency co-treated with Glucose deficiency] results in increased susceptibility to Carvedilol] which results in decreased expression of BAK1 mRNA (PMID 29122578)
- 3,3',4,5'-tetrahydroxystilbene inhibits the reaction [Glucose results in increased expression of BAX protein] (PMID 31323227)
- Chloroquine inhibits the reaction [Resveratrol inhibits the reaction [Glucose results in increased expression of BAX protein]] (PMID 28713934)
- cinnamic acid inhibits the reaction [Glucose results in increased expression of BAX protein] (PMID 30144576)
- Diosgenin inhibits the reaction [Glucose results in increased expression of BAX protein] (PMID 28106847)
- [Dithionite co-treated with Glucose deficiency] results in increased expression of BAX protein (PMID 21803128)
- dorsomorphin inhibits the reaction [Resveratrol inhibits the reaction [Glucose results in increased expression of BAX protein]] (PMID 26054749)
- gastrodin inhibits the reaction [Glucose results in increased expression of BAX protein] (PMID 33764184)
- Metformin inhibits the reaction [Glucose results in increased expression of BAX protein] (PMID 28106847, 30144576)
